EC 3.2.1.63: 1,2-alpha-L-fucosidase

Reaction catalysed:
- methyl-2-alpha-L-fucopyranosyl-beta-D-galactoside + H2O = methyl beta-D-galactoside + L-fucose
Other names: almond emulsin fucosidase II
Comments:
- Highly specific for non-reducing terminal L-fucose residues linked to D-galactose residues by 1,2-alpha-linkage.
- Not identical with EC 3.2.1.111.
Class: Hydrolases (EC 3.-.-.-) > Glycosylases (EC 3.2.-.-) > Glycosidases, i.e. enzymes hydrolyzing O- and S-glycosyl compounds (EC 3.2.1.-)
Rhea reactions: methyl-2-alpha-L-fucopyranosyl-beta-D-galactoside + H2O = methyl beta-D-galactoside + L-fucose (RHEA:10816)
